MNXR135537: 4-cresol:acceptor oxidoreductase (methyl-hydroxylating)

Reaction: AH2 + 4-hydroxybenzaldehyde = A + 4-methylphenol + H2O
Not balanced or not checked.
Compounds:
- AH2 (MNXM1102421; seedM:cpd11610)
- 4-hydroxybenzaldehyde (MNXM577; chebi:17597), C7H6O2, charge 0, SMILES O=CC1=CC=C(O)C=C1
- A (MNXM35; chebi:13193), H4*, charge 0, SMILES [H][*]([H])([H])[H]
- 4-methylphenol (MNXM828; chebi:17847), C7H8O, charge 0, SMILES CC1=CC=C(O)C=C1
- H2O (WATER; mnx:WATER), H2O, charge 0, SMILES [H]O[H]
EC numbers: 1.17.99.1 (Transferred entry: 1.17.9.1)

The same reaction in each source database:
- ModelSEED rxn07206 (4-cresol:acceptor oxidoreductase (methyl-hydroxylating); R07223): H2O + p-Cresol + A = p-Hydroxybenzaldehyde + AH2
